AT5G16240, acyl-[acyl-carrier-protein] desaturase (Arabidopsis thaliana)
============================================================

Lipid-related gene in the LIPID MAPS Proteome Database (LMP009767). Gene ID 831484. UniProt Q9LF04.

Synonyms: T21H19.160; T21H19_160
Alternate names: acyl-[acyl-carrier-protein] desaturase
EC Number: 1.14.19.2
Catalytic Activity: Stearoyl-[acyl-carrier-protein] + reduced acceptor + O(2) = oleoyl-[acyl-carrier-protein] + acceptor + 2 H(2)O. {ECO:0000269 PubMed:17072561}.
Cofactor: Name=Fe cation; Xref=ChEBI:CHEBI:24875; Evidence={ECO:0000250}; Note=Binds 2 iron ions per subunit. {ECO:0000250};
Disruption Phenotype: No visible phenotype. {ECO:0000269 PubMed:17072561}.
Function: Converts stearoyl-ACP to oleoyl-ACP by introduction of a cis double bond between carbons Delta(9) and Delta(10) of the acyl chain. {ECO:0000269 PubMed:17072561}.
Induction: Positively regulated by LEC1. {ECO:0000269 PubMed:18689444}.
Pathway: Lipid metabolism; fatty acid metabolism.
Similarity: Belongs to the fatty acid desaturase family. {ECO:0000305}.
Subcellular Location: Plastid, chloroplast {ECO:0000305}.
Subunit: Homodimer. {ECO:0000250}.
Tissue Specificity: Ubiquitously expressed. {ECO:0000269 PubMed:17072561}.
KEGG pathways: Biosynthesis of unsaturated fatty acids; Fatty acid biosynthesis; Fatty acid metabolism
BioCyc pathways: oleate biosynthesis I (plants)
GO function: acyl-[acyl-carrier-protein] desaturase activity (IEA); metal ion binding (IEA)
GO process: fatty acid biosynthetic process (IEA)
GO component: chloroplast (IEA)
Domains: Fatty acid desaturase, type 2; Ferritin-like superfamily; Ribonucleotide reductase-related